# Branchiooculofacial syndrome
KEGG disease H00817
Category: Congenital malformation

Branchiooculofacial syndrome (BOFS) is an autosomal dominant condition characterized by branchial cleft sinus defects associated with rotated auricles with stenotic auditory canals and conductive hearing loss. Branchial skin lesions covering branchial remnants are noted. Ocular anomalies and characteristic facial appearance including cleft lip/cleft palate together constitute the disease.

Genes:
* TFAP2A (transcription factor AP-2 alpha)

Classification:
* Human diseases in ICD-11 classification > 20 Developmental anomalies > Multiple developmental anomalies or syndromes > LD2F  Syndromes with multiple structural anomalies, without predominant body system involvement

Cross-references:
* ICD-11: LD2F.1Y
* MeSH: D019280
* OMIM: 113620

References:
* Lin AE and Milunsky JM. Branchiooculofacial Syndrome GeneReviews (1993)
* Raveh E et al. Branchio-oculo-facial syndrome. Int J Pediatr Otorhinolaryngol 53:149-56 (2000) doi:10.1016/S0165-5876(00)00310-4
* Fujimoto A et al. New autosomal dominant branchio-oculo-facial syndrome. Am J Med Genet 27:943-51 (1987) PMID:3321995
